Causal activity model. Organism: Dictyostelium discoideum.

1. GTPase activator activity, enabled by DDB_G0282055 [direct assay: PMID 36524124]
   directly negatively regulates (-) step 2 (rasG G protein activity) [direct assay: PMID 36524124]
2. G protein activity, enabled by rasG [direct assay: PMID 36524124]
   is causally upstream of, positive effect (+) step 5 (rasG G protein activity) [mutant phenotype: PMID 36524124]; step 4 (rasG G protein activity) [mutant phenotype: PMID 36524124]; step 3 (rasG G protein activity) [mutant phenotype: PMID 36524124]
3. G protein activity, enabled by rasG [direct assay: PMID 36524124]
   occurs in: phagocytic cup [PMID 36524124]
   part of: phagocytosis [PMID 36524124]
4. G protein activity, enabled by rasG [direct assay: PMID 36524124]
   occurs in: macropinosome [PMID 36524124]
   part of: macropinocytosis [PMID 36524124]
5. G protein activity, enabled by rasG [direct assay: PMID 36524124]
   occurs in: leading edge membrane [PMID 36524124]
   part of: chemotaxis to folate [PMID 36524124]

Gene products: DDB_G0282055, rasG

Model: C2GAP2 is a regulator of Ras signaling for chemotaxis, phagocytosis, and macropinocytosis